A biosynthetic gene cluster
Organism: Glarea lozoyensis (NCBI taxon 101852)
Biosynthetic class: PKS
Locus: AY941322.1
Annotation: completeness unknown, quality questionable.

Genes, in cluster order
- pks2 (AAX35547.1): polyketide syntase 2. predicted role: biosynthetic; domain order PKS_KS(Iterative-KS) - PKS_AT - PKS_DH - PKS_KR - PKS_PP

References: PMID 15800788

This cluster makes 6-methylsalicyclic acid (MIBiG BGC0001275).

Compounds
- 6-methylsalicyclic acid: C8H8O3, 152.0473 Da; SMILES CC1=C(C(=CC=C1)O)C(=O)O; database ids pubchem:11279